Phenylthiourea
organism not stated, Comparative Toxicogenomics Database, MeSH D010670

Phenylthiourea analog results in decreased activity of protein:
- ACHE (PMID 30291660)

Phenylthiourea binds to protein:
- TAS2R38 (PMID 22312435)
